Text mining of the figure suggests these Homo sapiens genes: GFAP, MTOR, MAFG, IL1B, CCL2, CXCL10, IL1A, CCL5

Caption: Schematic representation of inflammatory astrocytes and their interactions with other cells during neuroinflammation. (A) Markers upregulated in inflammatory astrocytes and pathways regulating their activation. While GFAP and Vimentin are commonly upregulated in reactive astrocytes (Sofroniew, ; Escartin et al., ), inflammatory astrocytes show increased expression of the NF-κB pathway (Zamanian et al., ; Lian et al., ) and activation of MAFG and mTOR signaling (Sofroniew, ; Zamanian et al., ; Li et al., ; Wheeler et al., ). (B) Schematic overview of various known cytokine, chemokine, ionic, and protein interactions of inflammatory astrocytes with neighboring cells. Inflammatory astrocytes can affect microglia and infiltrating immune cells by secreting immune factors such as cytokines and chemokines (Sofroniew, ; Zamanian et al., ; Liddelow et al., ; Clark et al., ), complement proteins (Zamanian et al., ; Lian et al., ; Liddelow et al., ), as well as extracellular matrix molecules such as hyaluronan (HA; Kuipers et al., ; Nagy et al., ) and chondroitin sulfate proteoglycans (CSPGs; Keough et al., ; Stephenson et al., ), and cytotoxic factors, such as nitric oxide (NO), adenosine triphosphate (ATP; Orellana et al., ), and mitochondrial fragments (Joshi et al., ). These cells can, in turn, affect astrocyte reactivity as well (Colombo and Farina, ; Rothhammer et al., ; Liddelow et al., ; Williams et al., ; Clark et al., ). In particular, microglia have been shown to affect inflammatory astrocyte function (Liddelow et al., ; Yun et al., ; Joshi et al., ), while concurrently inflammatory astrocytes release many microglia-activating factors (Zamanian et al., ; Guedes et al., ) resulting in a feed-forward loop of activation. In addition, microglia-astrocyte crosstalk (Matejuk and Ransohoff, ) has been implicated in driving disease pathology, for example through the release of chemokines/cytokines (Itoh et al., ) and direct protein-protein interaction through axon guidance molecules, such as Sema4D/PlexinB2 and EphrinB3/EphB3 (Clark et al., ). Astrocytes can also activate themselves in an autocrine manner through the release of cytokines (Sofroniew, ; Zamanian et al., ; Escartin et al., ), ATP (Sofroniew, ; Zamanian et al., ), inflammatory HA (Kuipers et al., ; Nagy et al., ), and certain glycolipids such as lactosylceramide (LacCer; Mayo et al., ).
Paper: She Doesn’t Even Go Here: The Role of Inflammatory Astrocytes in CNS Disorders. Jacqueline Kelsey Reid, et al. Front Cell Neurosci. 2021;15:704884. PMC8446364, F1
Pathway figure: She Doesn’t Even Go Here: The Role of Inflammatory Astrocytes in CNS Disorders
